One subsystem of OptFlux repository model iNF518, a genome-scale metabolic model of Lactococcus lactis: 4 reactions and 4 genes.

1. Hydroxymethylglutaryl CoA reductase, EC 1.1.1.34
   Coenzyme_A + R Mevalonate + 2 NADP+ <-> 2 H + Hydroxymethylglutaryl_CoA + 2 Nicotinamide adenine dinucleotide phosphate reduced  (cytoplasm)
   Genes: llmg_0931

2. mevalonate kinase
   ATP + R Mevalonate -> R 5 Phosphomevalonate + ADP + H  (cytoplasm)
   Genes: llmg_0425

3. phosphomevalonate kinase, EC 2.7.4.2
   R 5 Phosphomevalonate + ATP -> R 5 Diphosphomevalonate + ADP  (cytoplasm)
   Genes: llmg_0427

4. diphosphomevalonate decarboxylase, EC 4.1.1.33
   R 5 Diphosphomevalonate + ATP -> ADP + CO2 + Isopentenyl_diphosphate + Phosphate  (cytoplasm)
   Genes: llmg_0426

Genes: llmg_0426, llmg_0931, llmg_0425, llmg_0427

Subsystem: Sterol Biosynthesis